Pathway: 7,8-dihydroneopterin triphosphate biosynthesis
Organism: Bacillus cereus (strain ZK / E33L)

Class: Cofactor biosynthesis

Sub-pathway: 7,8-dihydroneopterin triphosphate from GTP
Step 1 of 1: GTP cyclohydrolase 1, gene folE (BCE33L1393), UniProt Q63DM1, EC 3.5.4.16
  GTP + H2O = 7,8-dihydroneopterin 3'-triphosphate + formate + H(+) [RHEA:17473]
  Evidence for the pathway: by sequence model
